1,3-Dichloropropene degradation pathway (EAWAG Biocatalysis/Biodegradation Database)

cis- and trans- 1,3-Dichloropropene (gamma-Chloroallylchloride or 1,3-Dichloropropylene) are major active ingredients of Shell D-D and Tolone II, commercial products for control of plant-parasitic nematodes. 1,3-Dichloropropenes which evaporate from soil go into the atmosphere and have a significant effect on the total air pollution caused by chlorinated hydrocarbons in The Netherlands (Van Rijn et al., 1995. Handbook Bestrijdingsmiddelen: gebruik & milieu-effecten, p.629-632). Shell D-D and Tolone II also represent an important class of carcinogenic water pollutants.
Both the cis- and trans- isomers of 1,3-Dichloropropene can be converted to the corresponding 3-Chloro-2-propene-1-ols and 3-Chloroacrylic acids (Roberts et al., 1976. Pestic. Sci. 7:325-335). These pathways are found in Pseudomonas cichorii strain 170 (Poelarends et al., 1998). The first step of these pathways, hydrolysis of 1,3-Dichloropropenes to 3-Chloro-2-propene-1-ols, can also take place abiotically in soils (Castro et al., 1966. J. Agric. Food Chem. 14:69-70) (Van Dijk, 1974. Agro-Ecosystems 1:193-204).
Organisms known to start this pathway: Pseudomonas cichorii 170.

Reactions in order from the starting compound:
1. trans-1,3-Dichloropropene + H2O => trans-3-Chloro-2-propene-1-ol + HCl; catalysed by haloalkane dehalogenase (EC 3.8.1.5); rule bt0022: Dihalomethyl derivative to 1-Halo-1-methylalcohol derivative; reference: Poelarends GJ, Wilkens M, Larkin MJ, van Elsas JD, Janssen DB. Appl Environ Microbiol (1998) 64(8): 2931-6.
2. cis-1,3-Dichloropropene + H2O => cis-3-Chloro-2-propene-1-ol + HCl; catalysed by haloalkane dehalogenase (EC 3.8.1.5); rule bt0022: Dihalomethyl derivative to 1-Halo-1-methylalcohol derivative; reference: Poelarends GJ, Wilkens M, Larkin MJ, van Elsas JD, Janssen DB. Appl Environ Microbiol (1998) 64(8): 2931-6.
3. trans-3-Chloro-2-propene-1-ol + NAD+ => trans-3-Chloroallyl aldehyde + NADH + H+; catalysed by alcohol dehydrogenase (EC 1.1.1.1); rule bt0001: primary Alcohol to Aldehyde; reference: Poelarends GJ, Wilkens M, Larkin MJ, van Elsas JD, Janssen DB. Appl Environ Microbiol (1998) 64(8): 2931-6.
4. cis-3-Chloro-2-propene-1-ol + NAD+ => cis-3-Chloroallyl aldehyde + NADH + H+; catalysed by alcohol dehydrogenase (EC 1.1.1.1); rule bt0001: primary Alcohol to Aldehyde; reference: Poelarends GJ, Wilkens M, Larkin MJ, van Elsas JD, Janssen DB. Appl Environ Microbiol (1998) 64(8): 2931-6.
5. trans-3-Chloroallyl aldehyde + H2O => trans-3-Chloroacrylic acid + 2e- + 2H+; catalysed by aldehyde dehydrogenase (NAD+) (EC 1.2.1.3); rule bt0003: Aldehyde to Carboxylate; reference: Poelarends GJ, Wilkens M, Larkin MJ, van Elsas JD, Janssen DB. Appl Environ Microbiol (1998) 64(8): 2931-6.
6. cis-3-Chloroallyl aldehyde + H2O => cis-3-Chloroacrylic acid + 2e- + 2H+; catalysed by aldehyde dehydrogenase (NAD+) (EC 1.2.1.3); rule bt0003: Aldehyde to Carboxylate; reference: Poelarends GJ, Wilkens M, Larkin MJ, van Elsas JD, Janssen DB. Appl Environ Microbiol (1998) 64(8): 2931-6.

Text map:
           trans-1,3-Dichloropropene              cis-1,3-Dichloropropene
        Pseudomonas cichorii strain 170       Pseudomonas cichorii strain 170
                       |                                     |
                       |                                     |
            haloalkane |                                     | haloalkane
          dehalogenase |                                     | dehalogenase
                       |                                     |
                       v                                     v
         trans-3-Chloro-2-propene-1-ol          cis-3-Chloro-2-propene-1-ol
                       |                                     |
                       |                                     |
               alcohol |                                     | alcohol
         dehydrogenase |                                     | dehydrogenase
                       |                                     |
                       |                                     |
         trans-3-Chloroallyl aldehyde            cis-3-Chloroallyl aldehyde
                       |                                     |
                       |                                     |
              aldehyde |                                     | aldehyde
         dehydrogenase |                                     | dehydrogenase
                       |                                     |
                       |                                     |
          trans-3-Chloroacrylic acid              cis-3-Chloroacrylic acid
                       |                                     |
                       |                                     |
                       |                                     |
                       |                                     |
                       |                                     |
                       v                                     v
                     to the                                to the
              trans-3-Chloroacrylic                 cis-3-Chloroacrylic
                  acid Pathway                          acid Pathway